Organism: Homo sapiens
Source: CollecTRI
Content: signed transcription factor to target gene interactions collected from curated and text-mined resources

Targets with no sign in the literature, counted as activated by default (2):
- BMI1 (BMI1 proto-oncogene, polycomb ring finger): ExTRI; PMID 20808772
- CDKN2A (cyclin dependent kinase inhibitor 2A): ExTRI, NTNU curated; PMID 20808772

Transcription factor: ZNF277 (zinc finger protein 277)
